Receptors used by chemerin, visfatin, resistin and apelin for their signaling pathways
Involvement of Novel Adipokines, Chemerin, Visfatin, Resistin and Apelin in Reproductive Functions in Normal and Pathological Conditions in Humans and Animal Models. Anthony Estienne, et al. Int J Mol Sci. 2019 Sep;20(18):4431. PMC6769682, F5

Receptors used by chemerin, visfatin, resistin and apelin for their signaling pathways. chemerin can bind three different receptors that are CMKLR1, GPR1 and CCRL2. CMKLR1 and GPR1 are coupled with intracellular Gαi proteins. The last receptor doesn’t have any active signaling pathway identified until now suggesting a putative role of co-receptor for CCRL2. Apelin has its own receptor called APJ coupled with intracellular Gq and Gαi proteins. Resistin could bind receptors such as CAP-1, ROR-1 and TLR-4 but it has to be confirmed. No receptor for visfatin has been identified until now.

Candidate Homo sapiens genes, from OCR of the figure and alias matching: CMKLR1, CCRL2, ROR1, DCN
Candidate Mus musculus genes, from OCR of the figure and alias matching: Cmklr1, Ccrl2, Ror1, Tlr4, Dcn, gp
